A biochemical reaction

[Equation]
10-Deoxysarpagine + [Reduced NADPH---hemoprotein reductase] + Oxygen <=> Sarpagine + [Oxidized NADPH---hemoprotein reductase] + H2O

[Compounds]
* H2O (C00001, H2O)
* Oxygen (C00007, O2)
* [Reduced NADPH---hemoprotein reductase] (C03024)
* [Oxidized NADPH---hemoprotein reductase] (C03161)
* Sarpagine (C09239, C19H22N2O2)
* 10-Deoxysarpagine (C11635, C19H22N2O)

[Substrate-product pairs]
* Sarpagine / 10-Deoxysarpagine (RC00490)

[Pathways]
* Indole alkaloid biosynthesis (map00901)
* Biosynthesis of secondary metabolites (map01110)

Name of this reaction: 10-deoxysarpagine,[reduced NADPH---hemoprotein reductase]:oxygen oxidoreductase (10-hydroxylating)
KEGG reaction R05828

[Enzymes]
* deoxysarpagine hydroxylase (EC 1.14.14.136)

[Cross-references]
* RHEA: 14240
